# alpha-Mannosidosis
KEGG disease H00139
Category: Inherited metabolic disorder, Lysosomal disease

Alpha-mannosidosis (MANSA) is an autosomal recessive lysosomal storage disorder caused by deficient activity of alpha-mannosidase in glycoprotein catabolism. The enzymatic defect results in the accumulation of mannose-rich oligosaccharides in many organs. Alpha-mannosidosis is characterized by immune deficiency, facial and skeletal abnormalities, hearing impairment, and mental retardation. The disorder has been described as two distinct phenotypes: a severe form with hepatomegaly and early death following severe infections (type 1) and a mild form with hearing loss and mental retardation (type 2).

[Genes]
* MAN2B1 (mannosidase alpha class 2B member 1)

[Pathways]
* Lysosome (hsa04142)
* Other glycan degradation (hsa00511)

[Networks]
* Lysosome (nt06551)

[Drugs]
* Velmanase alfa

[Parent group]
* Glycoproteinoses
* Lysosomal storage disease

[Classification]
* Human diseases in ICD-11 classification > 05 Endocrine, nutritional or metabolic diseases > Metabolic disorders > Inborn errors of metabolism > 5C56  Lysosomal diseases
* Pathway-based classification of diseases > Cellular processes > nt06551  Lysosome

[Cross-references]
* ICD-11: 5C56.21
* MeSH: D008363
* OMIM: 248500

[References]
* Malm D and Nilssen O. Alpha-mannosidosis. Orphanet J Rare Dis 3:21 (2008) doi:10.1186/1750-1172-3-21
* Sun H and Wolfe JH. Recent progress in lysosomal alpha-mannosidase and its deficiency. Exp Mol Med 33:1-7 (2001) doi:10.1038/emm.2001.1
* Michalski JC and Klein A. Glycoprotein lysosomal storage disorders: alpha- and beta-mannosidosis, fucosidosis and alpha-N-acetylgalactosaminidase deficiency. Biochim Biophys Acta 1455:69-84 (1999) doi:10.1016/S0925-4439(99)00077-0
